Cardiovascular Abnormalities
Organism: Homo sapiens
Source: DisGeNet, disease

Members (8):
AGT, ANKS6, EDN1, FGF8, FOXC2, GATA2, NOS2, STRA6